HOXB5: pathway-derived functional interactions
Reactome functional interaction network. Organism: Homo sapiens.

- HOXB5 is acted on by [expression control] CTBP2, CTCF, RAD21, TCF12.